MNXR108198: 1-acyl-2-oleoyl-sn-glycero-3-phosphocholine:NADH:oxygen oxidoreductase (12-hydroxylating)

Reaction: NADH (MNXM10) + 1-Acyl-2-oleoyl-sn-glycero-3-phosphocholine (MNXM732552) + O2 (MNXM735438) = 1-acyl-2-[(S)-12-hydroxyoleoyl]-sn-glycero-3-phosphocholine(1+) (MNXM146336) + NAD(+) (MNXM8) + H2O (WATER)
Not balanced or not checked.
EC numbers: 1.14.13.26 (Transferred entry: 1.14.18.4)

The same reaction in each source database:
- KEGG R03476 (1-acyl-2-oleoyl-sn-glycero-3-phosphocholine:NADH:oxygen oxidoreductase (12-hydroxylating)): 1-Acyl-2-oleoyl-sn-glycero-3-phosphocholine + Oxygen + NADH + H+ <=> 1-Acyl-2-[(S)-12-hydroxyoleoyl]-sn-glycero-3-phosphocholine + NAD+ + H2O
- ModelSEED rxn02487 (1-acyl-2-oleoyl-sn-glycero-3-phosphocholine:NADH:oxygen oxidoreductase (12-hydroxylating); 1-acyl-2-oleoyl-sn-glycero-3-phosphocholine:NADH:oxygen; R03476; oxidoreductase (12-hydroxylating)): NADH + O2 + H+ + 1-Acyl-2-oleoyl-sn-glycero-3-phosphocholine = H2O + NAD + 1-Acyl-2-[(S)-12-hydroxyoleoyl]-sn-glycero-3-phosphocholine
